Reaction catalysed:
- 1D-myo-inositol 1,4,5-trisphosphate + 2 ATP = 1D-myo-inositol 1,3,4,5,6-pentakisphosphate + 2 ADP + 2 H(+)
Rhea reactions: 1D-myo-inositol 1,4,5-trisphosphate + 2 ATP = 1D-myo-inositol 1,3,4,5,6-pentakisphosphate + 2 ADP + 2 H(+) (RHEA:32359)
Cofactors recorded on its proteins: Mg(2+) (3), Ca(2+) (1)
Pathways recorded on its proteins:
- Phospholipid metabolism; phosphatidylinositol metabolism (3)

Swiss-Prot proteins (9 in 8 organisms):
- Arabidopsis thaliana (Mouse-ear cress): IPK2a (Q9LY23), IPK2b (Q9FLT2)
- Homo sapiens (Human): IPMK (Q8NFU5)
- Mus musculus (Mouse): Ipmk (Q7TT16)
- Oryza sativa subsp. indica (Rice): IPK2 (A2X5H5)
- Oryza sativa subsp. japonica (Rice): IPK2 (Q6H545)
- Rattus norvegicus (Rat): Ipmk (Q99NI4)
- Saccharomyces cerevisiae (strain ATCC 204508 / S288c) (Baker's yeast): ARG82 (P07250)
- Schizosaccharomyces pombe (strain 972 / ATCC 24843) (Fission yeast): arg82 (Q9US14)

This is EC 2.7.1.151, inositol-polyphosphate multikinase.
Other names: inositol polyphosphate 6-/3-/5-kinase; IP3/IP4 6-/3-kinase; IP3/IP4 dual-specificity 6-/3-kinase; IpK2
Class: Transferases (EC 2.-.-.-) > Transferring phosphorus-containing groups (EC 2.7.-.-) > Phosphotransferases with an alcohol group as acceptor (EC 2.7.1.-)
Comments:
- This enzyme also phosphorylates Ins(1,4,5)P3 to Ins(1,3,4,5)P4, Ins(1,3,4,5)P4 to Ins(1,3,4,5,6)P5, and Ins(1,3,4,5,6)P4 to Ins(PP)P4, isomer unknown.
- The enzyme from the plant Arabidopsis thaliana can also phosphorylate Ins(1,3,4,6)P4 and Ins(1,2,3,4,6)P5 at the D-5-position to produce 1,3,4,5,6-pentakisphosphate and inositol hexakisphosphate (InsP6), respectively.
- Yeast produces InsP6 from Ins(1,4,5)P3 by the actions of this enzyme and EC 2.7.1.158.
